Sex differences in the signal transduction pathways of eNOS activation in endothelial cells by testosterone and the subsequent vascular response
Pathophysiological effects of androgens on the female vascular system. Tori Stone, et al. Biol Sex Differ. 2020;11:45. PMC7391603, F1

Sex differences in the signal transduction pathways of eNOS activation in endothelial cells by testosterone and the subsequent vascular response. Testosterone is generally thought to increase nitric oxide (NO) availability through genomic and non-genomic pathways in men. Testosterone works through a separate pathway in women resulting in reduced NO availability and impaired vasodilation. Androgen receptor (AR), endothelial NO synthase (eNOS), extracellular signal-regulated kinase (ERK), phosphatidylinositol 3-kinase (PI3K), Akt (protein kinase B), G protein-coupled estrogen receptor 1 (GPR30 agonist, G-1). From Stanewicz et al. [], with permission

Possible Homo sapiens genes, matched automatically to the figure's text: AR, MAPK14, MAPK3, MAPK8, MAPK11, MAPK13, MAPK12, MAPK1, MAPK9, MAPK10, MAK, PIK3CA, PIK3CG, PIK3R3, PIK3R4, PIK3CB, PIK3CD, PIK3R5, PIK3R6, NFKB1, NFKB2, REL, RELA, RELB, AKT2, AKT3, AKT1, EDN1, GPER1
